Organism: Oceanospirillales/Alteromonadales
Source: RegPrecise 3
Regulator type: RNA regulatory element
Genomes: Reinekea sp. MED297 (1 genes); Hahella chejuensis KCTC 2396 (1 genes); Marinomonas sp. MWYL1 (2 genes)

Regulated gene orthologs, most conserved first:
- emrE (Multidrug resistance efflux transporter EmrE): 2 of 3 genomes (MED297_12482, Mmwyl1_0168)
- ribB (3,4-dihydroxy-2-butanone 4-phosphate synthase (EC 4.1.99.12)): 1 of 3 genomes (HCH_01388)
- ribH (6,7-dimethyl-8-ribityllumazine synthase (EC 2.5.1.9)): 1 of 3 genomes (Mmwyl1_1372)

Regulog: FMN - Oceanospirillales/Alteromonadales
Biological process: Riboflavin biosynthesis
Effector: Flavin mononucleotide
Regulator family: RF00050
